Isopentenyl diphosphate biosynthesis via DXP pathway in Rhodococcus jostii (strain RHA1)

Class: Isoprenoid biosynthesis

Sub-pathway: isopentenyl diphosphate from 1-deoxy-D-xylulose 5-phosphate
Step 1 of 6: 1-deoxy-D-xylulose 5-phosphate reductoisomerase, gene dxr (RHA1_ro06588), UniProt Q0S275, EC 1.1.1.267
  1-deoxy-D-xylulose 5-phosphate + NADPH + H(+) => 2-C-methyl-D-erythritol 4-phosphate + NADP(+) [RHEA:13717]
  Cofactors: Mg(2+), Mn(2+)
  Function: Catalyzes the NADPH-dependent rearrangement and reduction of 1-deoxy-D-xylulose-5-phosphate (DXP) to 2-C-methyl-D-erythritol 4-phosphate (MEP).
  Evidence for the pathway: by sequence model
Step 2 of 6: 2-C-methyl-D-erythritol 4-phosphate cytidylyltransferase, gene ispD (RHA1_ro04460), UniProt Q0S890, EC 2.7.7.60
  2-C-methyl-D-erythritol 4-phosphate + CTP + H(+) = 4-CDP-2-C-methyl-D-erythritol + diphosphate [RHEA:13429]
  Evidence for the pathway: by sequence model
Step 3 of 6: 4-diphosphocytidyl-2-C-methyl-D-erythritol kinase, gene ispE (RHA1_ro05684), UniProt Q0S4S3, EC 2.7.1.148
  4-CDP-2-C-methyl-D-erythritol + ATP = 4-CDP-2-C-methyl-D-erythritol 2-phosphate + ADP + H(+) [RHEA:18437]
  Function: Catalyzes the phosphorylation of the position 2 hydroxy group of 4-diphosphocytidyl-2C-methyl-D-erythritol.
  Evidence for the pathway: by sequence model
Step 4 of 6: 2-C-methyl-D-erythritol 2,4-cyclodiphosphate synthase, gene ispF (RHA1_ro04461), UniProt Q0S889, EC 4.6.1.12
  4-CDP-2-C-methyl-D-erythritol 2-phosphate = 2-C-methyl-D-erythritol 2,4-cyclic diphosphate + CMP [RHEA:23864]
  Cofactors: a divalent metal cation
  Function: Involved in the biosynthesis of isopentenyl diphosphate (IPP) and dimethylallyl diphosphate (DMAPP), two major building blocks of isoprenoid compounds. Catalyzes the conversion of 4-diphosphocytidyl-2-C-methyl-D-erythritol 2-phosphate (CDP-ME2P) to 2-C-methyl-D-erythritol 2,4-cyclodiphosphate (ME-CPP) with a corresponding release of cytidine 5-monophosphate (CMP).
  Evidence for the pathway: by sequence model
Step 6 of 6: 4-hydroxy-3-methylbut-2-enyl diphosphate reductase, gene ispH (RHA1_ro05870), UniProt Q0S489, EC 1.17.7.4
  isopentenyl diphosphate + 2 oxidized [2Fe-2S]-[ferredoxin] + H2O = (2E)-4-hydroxy-3-methylbut-2-enyl diphosphate + 2 reduced [2Fe-2S]-[ferredoxin] + 2 H(+) [RHEA:24488]
  dimethylallyl diphosphate + 2 oxidized [2Fe-2S]-[ferredoxin] + H2O = (2E)-4-hydroxy-3-methylbut-2-enyl diphosphate + 2 reduced [2Fe-2S]-[ferredoxin] + 2 H(+) [RHEA:24825]
  Cofactors: [4Fe-4S] cluster
  Evidence for the pathway: by sequence model
